A logical model

Compartments: extracellular; cytosol

Species
- gp130m [extracellular]: symbol S_5; fixed. Membrane-bound gp130 [1]. Interleukin 6 signal transducer (gp130, oncostatin M receptor)
- sirp1a [extracellular]: symbol S_6; fixed. Signal-regulatory protein alpha UniProt ID: P78324
- slim [extracellular]: symbol S_8; fixed. Four and a half LIM domains 1 UniProt ID: Q13642
- pias1 [extracellular]: symbol S_13; fixed. Protein inhibitor of activated STAT, 1 UniProt ID: O75925
- cyt_ptpe [extracellular]: symbol S_17; fixed. Protein tyrosine phosphatase, non-receptor type 13 UniProt ID: Q12923
- pten [extracellular]: symbol S_22; fixed. Phosphatase and tensin homolog
- mtor [extracellular]: symbol S_24; fixed. Mechanistic target of rapamycin (serine/threonine kinase) UniProt ID: P42345
- pdk1 [extracellular]: symbol S_28; fixed. 3-phosphoinositide-dependent protein kinase 1 Uniprot ID: Q15118 Gene Name: PDPK1
- il6 [extracellular]: symbol S_36; fixed. Interleukin 6 (interferon, beta 2) [Homo sapiens(human)]
- ros [extracellular]: symbol S_45; fixed. Reactive oxygen species, such as enzymatic intermediates. Click here for more examples.
- nfkb [extracellular]: symbol S_48; fixed. Referring to p65(RelA):p50 heterodimers in this context [1]. Nuclear factor
- phlpp [extracellular]: symbol S_56; fixed. PH domain and leucine rich repeat protein phosphatase 1 UniProt ID:O60346 Gene N
- pias3 [extracellular]: symbol S_57; fixed. Protein inhibitor of activated STAT, 3 UniProt ID: Q9Y6X2
- ship [extracellular]: symbol S_58; fixed. Inositol polyphosphate-5-phosphatase, 145kDa
- gab1_kin [extracellular]: symbol S_78; fixed. A yet unknown alternative Gab1 tyrosine protein kinase, located at the plasma membrane [1].
- gsk3 [cytosol]: symbol S_1; initial 0; levels 0-1. Glycogen synthase kinase 3 [Homo sapiens(human)] ?/? (species refers to both currently known isoforms)
- pro_proliferative [cytosol]: symbol S_2; initial 0; levels 0-1. IL-6-induced proliferation facilitates liver regeneration [1].
- socs3 [cytosol]: symbol S_3; initial 0; levels 0-1. Suppressor of cytokine signaling 3 [Homo sapiens(human)]
- mtorc1 [cytosol]: symbol S_4; initial 0; levels 0-1. mTOR complex 1 consisting of mTOR, mLST8, RAPTOR and DEPTOR [1]: Mechanistic target of rapamycin (serine/threonine kinase) UniProt ID: P42345
- shp2 [cytosol]: symbol S_7; initial 0; levels 0-1. Protein tyrosine phosphatase, non-receptor type 11 UniProt ID: Q06124
- stat3_ta [cytosol]: symbol S_9; initial 0; levels 0-1. Trans-activated STAT3 (S/Y phosphorylated) [1]. Signal transducer and activator of transcription 3 (acute-phase response factor) (STAT3) UniProt Accession ID: P40763 Gene Name: STAT3 Gene ID: 6774
- cebpd [cytosol]: symbol S_10; initial 0; levels 0-1. UniProt ID: P49716 Recommended name: CCAAT/enhancer-binding protein delta
- tdum_shp2_stat3_py [cytosol]: symbol S_11; initial 0; levels 0-1. Timescale dummy species [1].
- pip3 [cytosol]: symbol S_12; initial 0; levels 0-1. Phosphatidylinositol Triphosphate PubChem ID:
- tdum_shp2_stat1_py [cytosol]: symbol S_14; initial 0; levels 0-1. Timescale dummy species [1].
- grb2_sos [cytosol]: symbol S_15; initial 0; levels 0-1. Complex between Grb2 and SOS [1]. Growth factor receptor-bound protein 2 UniProt Accession ID: Q60631
- stat1_ta [cytosol]: symbol S_16; initial 0; levels 0-1. Trans-activated STAT1 (S/Y phosphorylated) [1]. Signal transducer and activator of transcription 1 Uniport ID: P42224
- plcg [cytosol]: symbol S_18; initial 0; levels 0-1. phospholipase C, gamma 1 (PLCG1) UniProt Accession ID: P19174 Gene Name: PLCG1 NCBI Gene ID: 5535
- tdum_shp2_il6rc_p [cytosol]: symbol S_19; initial 0; levels 0-1. Timescale dummy species [1].
- mk2 [cytosol]: symbol S_20; initial 0; levels 0-1. Mitogen-activated protein kinase-activated protein kinase 2 [Homo sapiens (human)]
- shp2_a [cytosol]: symbol S_21; initial 0; levels 0-1. Fully activated shp2 [1]. Protein tyrosine phosphatase, non-receptor type 11 UniProt ID: Q06124 Gene Nam
- il6rc_p [cytosol]: symbol S_23; initial 0; levels 0-1. Phosphorylated functional il-6 receptor complex [1]: Interleukin 6 receptor UniProt ID: P08887
- var_app [cytosol]: symbol S_25; initial 0; levels 0-1. Various hepatic acute-phase plasma protein (APP) gene promoters [1].
- ca [cytosol]: symbol S_26; initial 0; levels 0-1. Calcium Ion PubChem ID:
- p38 [cytosol]: symbol S_27; initial 0; levels 0-1. Mitogen-activated protein kinase 14 UniProt ID: Q16539
- cfos [cytosol]: symbol S_29; initial 0; levels 0-1. UniProt ID: P01100
- il6rc [cytosol]: symbol S_30; initial 0; levels 0-1. Functional il-6 receptor complex [1]: Interleukin 6 receptor UniProt ID: P08887
- cam_ca [cytosol]: symbol S_31; initial 0; levels 0-1. Calcium- Calmodulin complex [1]. Calcium Ion, PubChem ID:
- dum_gp80_a_il6rc [cytosol]: symbol S_32; initial 0; levels 0-1. Dummy Species [1].
- irs1_py [cytosol]: symbol S_33; initial 0; levels 0-1. Insulin receptor substrate 1
- gp80m_a [cytosol]: symbol S_34; initial 0; levels 0-1. Ligand-occupied gp80m [1]. Interleukin 6 receptor UniProt ID: P08887

This is IL-6 Signalling (SBML model, repository soli/trap-spaces-as-siphons).

Publication: PMID 21968890

The pro-inflammatory cytokines interleukin 1 (IL-1) and 6 (IL-6) are crucially involved in the regulation of a multitude of physiological processes, in particular coordinating the immune response upon bacterial infection and tissue injury. Both interleukins induce complex signalling cascades and trigger the production of mitogenic, pro-proliferative, anti-apoptotic, chemotactic, and pro-angiogenic factors thereby affecting the delicate balance between regenerationvs. invasive growth, tumourigenesis and metastasis. Moreover, several links to insulin resistance have been found within their associated signalling networks. Focusing on this from a systems biology perspective, we introduce comprehensive large-scale network models of IL-1 and IL-6 signalling which are based on a logical modelling approach and reflect the current biological knowledge. Theoretical network analysis enabled us to uncover general topological features and to make testable predictions on the stimulus-response behaviour of the networks. In this context, non-intuitive network-wide species dependencies as well as structures of regulatory feedback and feed-forward mechanisms could be characterised. By integrating high-throughput phosphoproteomic data from primary human hepatocytes we optimised the model structures to obtain models with high prediction accuracy for hepatocytes. Our model-based data analysis, for instance, suggested model modifications regarding (i) Akt contribution to IL-1-stimulated p38 MAPK activation and (ii) insignificant p38 MAPK activation in response to IL-6. In light of the presented results and in conjunction with the detailed model documentations, both models hold great potential for theoretical studies and practical applications. (part 1 of 3)